Organism: Homo sapiens
Source: HPMR, subclass

Members (4):
- SDC1, SDC2, SDC3, SDC4

Category: Syndecan proteoglycan